# ftsK

Organism: Escherichia coli K-12 MG1655
Source: RegulonDB 14.5
Location: 933224-937213, forward strand
Promoter sequences: the transcription start is the capital letter

Genes in order:
1. ftsK (b0890): cell division DNA translocase FtsK

Transcription units:
- ftsK, from promoter ftsKp1 (sigma70), start -86 from ftsK, sequence aagacgcgctaacacggaacaggtgcaaaatcggcgtattttgattacactcctgttaatCcatacagcaacagtactggg; activated by ppGpp; repressed by LexA. Unrated evidence.
- ftsK, from promoter ftsKp2 (sigma70), start -295 from ftsK, sequence aattcaataccgctgtacaaaaacttgaagaaattcaggagtgtcatttagtatccggtgAtttcgactacctgttgaaaa. Unrated evidence.
